Pathway figure: Schematic diagram of proposed phyA signaling
Paper: Three Transcription Factors, HFR1, LAF1 and HY5, Regulate Largely Independent Signaling Pathways Downstream of Phytochrome A. In-Cheol Jang, et al. Plant Cell Physiol. 2013 Jun;54(6):907-916. PMC3674400, F5

Caption: Schematic diagram of proposed phyA signaling. (1) Upon FRc exposure, phyA localizes from the cytosol into the nucleus through direct interaction with FHY1/FHL (). (2) In the nucleus, the phyA signal is transmitted to two major transcription factors (HFR1 and LAF1) through FHY1/FHL to promote photomorphogenesis (). However, FHY1/FHL does not directly transmit phyA signal to one of the major transcription factors, HY5. The unidentified factor X may be involved in the FHY1/FHL-dependent pathway. (3) Direct interaction between HY5 and HFR1 or LAF1 may modulate transcription factor abundance and hence signaling strength. Taken together, we proposed here that HY5 may share the FHY1/FHL signal through interactions with HFR1 and/or LAF1 (4). Alternatively, HY5 may transmit phyA signals through a FHY1/FHL-independent pathway (5). Gray arrows represent the direction of the phyA signaling pathway.
